Compound: L-Galactonate
KEGG compound C15930
Also called: L-Galactonic acid

Properties
* Formula: C6H12O7
* Exact mass: 196.0583
* Mol weight: 196.16

Reactions
* L-Galactonate + NADP+ <=> D-Galacturonate + NADPH + H+ (R07676, EC 1.1.1.365, 1.1.1.-)
* L-Galactono-1,4-lactone + H2O <=> L-Galactonate (R07680, EC 3.1.1.-)
* L-Galactonate <=> 2-Dehydro-3-deoxy-L-galactonate + H2O (R10532, EC 4.2.1.146)
* L-Galactonate + NAD+ <=> D-Galacturonate + NADH + H+ (R10565, EC 1.1.1.-)
* L-Galactonate + NAD+ <=> D-Tagaturonate + NADH + H+ (R12146, EC 1.1.1.414)
* L-Galactono-1,5-lactone + H2O <=> L-Galactonate (R12155, EC 3.1.1.-)

Pathways
* Pentose and glucuronate interconversions (map00040)
* Ascorbate and aldarate metabolism (map00053)
* Metabolic pathways (map01100)
* Microbial metabolism in diverse environments (map01120)
* Biosynthesis of cofactors (map01240)

Modules
* Galacturonate degradation, fungi, galacturonate => glycerol (M00630)

Cross-references
* PubChem: 47205248
* ChEBI: 37425
* PDB-CCD: 2Q2[PDBj]
* J-GLOBAL: J351.183I
